Regulon: CzrA regulon
Species: Clostridium kluyveri DSM 555
Database: RegPrecise 3
Biological process: Zinc resistance; Nickel resistance; Copper resistance; Cobalt resistance; Cadmium resistance
Effector: Zinc ion, (Zn2+); Silver ion, (Ag+); Nickel ion, (Ni2+); Copper ion, (Cu2+); Cobalt ion, (Co2+); Cadmium, ion (Cd2+)
Regulator family: ArsR
Regulator locus tag: CKL_3732, CKL_3755
Regulog: CzrA - Clostridia-1
Regulator type: Transcription factor
Regulation mode: repressor
Size: 1 genes in 1 operons
Method: comparative genomics reconstruction; positions are relative to the first gene's start codon

Regulated operons:
Operon cadA
  Site: CATATGAACAATAACTCATATG at -159 (score 6.3)
  cadA (CKL_2303): Cadmium-transporting ATPase (EC 3.6.3.3)
